COX2 complex
Homo sapiens, CORUM

Cyclooxygenase enzymes (COX-1 and COX-2) are bifunctional homodimeric enzymes that oxygenate arachidonic acid to generate prostaglandin H2 in the committed step of prostaglandin biosynthesis. Prostaglandin H2 serves as the major substrate for downstream synthases that give rise to this potent class of signaling molecules, which are responsible for the control of physiological housekeeping functions, including the regulation of renal water and sodium metabolism, parturition, and stomach acid secretion.

Synonyms: PTGS2 complex
Functions: prostaglandin biosynthetic process; parturition; nuclear membrane; multicellular organismal-level water homeostasis; sodium ion homeostasis
Disease: Abnormal changes in prostaglandin production are associated with various disease pathologies, including inflammation, cardiovascular disease, and cancer.
Drugs: In a human whole blood assay, it was shown that the nonsteroid anti- inflammatory drugs aspirin, diclofenac, diflunisal, fenoprofen, flufenamic acid, flurbiprofen, ibuprofen, indomethacin, ketoprofen, ketorolac, meclofenamic acid, mefenamic acid, naproxen, aminosalicylic acid (=mesalazine), piroxicam, sulfasalazine and tolmetin inhibit the activity of the PTGS2 (COX-2) complex (PMID: 10377455). In a study it was shown, that in leucocytes acemetacin inhibits the activity of the PTGS2 complex more potently than in gastric mucosa (PMID: 8144313). In an animal model, it was shown that bromfenac was approximately 32 times more active against PTGS2 complex than PTGS1 complex (PMID: 16846546). In rat adjuvant-induced arthritis (AIA) model, it was shown that felbinac and loxofrofen inhibit the activity of the PTGS1 complex and the PTGS2 complex (PMID: 27241582). In a study with Thai healthy volunteers, it was shown that floctafenine inhibits the activity of the PTGS1 complex and the PTGS2 complex (PMID: 23755755). In the eye, nepafenac is converted to an active metabolite, amfenac, which like nepafenac is a reversible inhibitor of the PTGS1 complex and the PTGS2 complex (PMID: 19897019). In vitro studies on the two isoforms of COX enzyme, performed on human platelets and human synovial fluid cells, demonstrated that oxaprozin inhibits the PTGS1 complex and the PTGS2 complex (PMID: 15324530). Piketoprofen has been described as inhibitor of the PTGS2 complex (PMID: 34592918). After demonstrating that tiaprofenic acid (RMD86) presents in vivo antinociceptive and antipyretic effects, a molecular docking was shown for two enzymes greatly involved in inflammatory processes, the PTGS1 complex and the PTGS2 complex (PMID: 33294672). In a whole blood assay from healthy volunteers, it was shown that bismuth subsalicylate inhibits the activity of the PTGS1 complex and the PTGS2 complex (PMID: 9626023). Mesalazine, also known as 5-aminosalicylic acid (5-ASA) can also inhibit COX-2 at the level of RNA and protein, which is associated with a significant reduction in prostaglandin E2 (PGE2) synthesis (PMID: 34410540). Balsalazide, a pro-drug of 5-ASA, significantly suppressed COX-2 expression and induced 15-PGDH expression in HT-29 cells (PMID: 22493349). Aceclofenac is superior from other NSAIDs as it has selectivity for Cox-2, a beneficial Cox inhibitor, well-tolerated, and improved cardiovascular safety than other selective Cox-2 inhibitors (PMID: 22171305). In vitro studies have shown that celecoxib and rofecoxib are selective inhibitors of the COX2 complex (PMID: 11520213). Etodolac In CHO cells stably transfected with human COX2, etodolac was shown to be an efficient inhibitor of COX2 (PMID: 9146894). In microsomal assays using human COX-1 and COX-2, Meloxicam inhibited COX-2 more selectivity than piroxicam and other marketed NSAIDs (PMID: 9083488). Imrecoxib was shown to selectively and dose-dependently inhibit COX-2 mRNA level (PMID: 15210067). Using standard assays, lumiracoxib was found to be a poor inhibitor of purified ovine COX-1 and a relatively weak inhibitor of purified human COX-2 (PMID: 17434872). Nabumetone is a relatively selective COX-2 inhibitor (PMID: 9435990). Oral administration of 1000 mg paracetamol to human volunteers inhibits blood monocyte cyclooxygenase (COX)-2 by more than 80%, i.e., to a comparable degree as NSAIDs and selective COX-2 inhibitors (PMID: 17884974). Parecoxib is a water-soluble prodrug of valdecoxib, a non-steroidal anti-inflammatory drug (NSAID). Valdecoxib potently inhibits recombinant human COX-2 (PMID: 15494548). Polmacoxib (CG100649) is a novel NSAID proposed to inhibit both COX-2 and carbonic anhydrase (CA)-I/-II (PMID: 22278334). In CHO cells, stably expressed sulindac is a potent inhibitor of both human COX-1 and COX-2 (PMID: 8945508). We have not found any information about the effect of alclofenac or olsalazine on the COX2 complex.
Cell line: in vitro
Purification: x-ray crystallography
Reference: PMID 26859324

Subunits (1):
- PTGS2 (prostaglandin-endoperoxide synthase 2): Prostaglandin G/H synthase 2; 2 copies
